GCDH: innate immunity interactions
Curated in InnateDB. Organism: Homo sapiens.

ADRB2 interacts with GCDH (physical association). coimmunoprecipitation, epithelial cell, embryonic kidney cell line, PMID 23798571; affinity chromatography technology, PMID 23798571